Relations of Homo sapiens RNU7-134P in Comparative Toxicogenomics Database, through Pathway Commons

RNU7-134P is affected by Glyphosate [PMID 28711546].